Flg: innate immunity interactions
Curated in InnateDB. Organism: Mus musculus.

CASP14 cleaves profilaggrin (protein cleavage; CASP14 as enzyme, Flg as enzyme). protease assay, PMID 17515931